MNXR168865: reaction in the MetaNetX namespace

Reaction: reduced [NADPH--hemoprotein reductase] (MNXM1090405) + 4beta-hydroxycholesterol (MNXM37756) + O2 (MNXM735438) = oxidized [NADPH--hemoprotein reductase] (MNXM1090406) + 4beta,24S-dihydroxycholesterol (MNXM146974) + H2O (WATER)
Not balanced or not checked.
Compounds:
- reduced [NADPH--hemoprotein reductase] (MNXM1090405; rheaG:11964)
- 4beta-hydroxycholesterol (MNXM37756; chebi:85778), C27H46O2, charge 0, SMILES CC(C)CCC[C@@H](C)[C@H]1CC[C@H]2[C@@H]3CC=C4[C@@H](O)[C@@H](O)CC[C@]4(C)[C@H]3CC[C@]12C
- O2 (MNXM735438; chebi:15379), O2, charge 0, SMILES O=O
- oxidized [NADPH--hemoprotein reductase] (MNXM1090406; rheaG:11965)
- 4beta,24S-dihydroxycholesterol (MNXM146974; chebi:86087), C27H46O3, charge 0, SMILES CC(C)[C@@H](O)CC[C@@H](C)[C@H]1CC[C@H]2[C@@H]3CC=C4[C@@H](O)[C@@H](O)CC[C@]4(C)[C@H]3CC[C@]12C
- H2O (WATER; mnx:WATER), H2O, charge 0, SMILES [H]O[H]

The same reaction in each source database:
- Rhea 46392: 4beta-hydroxycholesterol + reduced [NADPH--hemoprotein reductase] + O2 = 4beta,24S-dihydroxycholesterol + oxidized [NADPH--hemoprotein reductase] + H2O + H(+)
